Caption: Schematic of the regulation of MCT1 by the canonical Wnt/β-catenin pathway in RBE4 cells. A, in the absence of Wnt signals, the destruction complex of APC, Axin, CK1, and GSK-3β phosphorylates β-catenin, leading to the recognition and ubiquitination of β-catenin by β-TrCP and subsequent proteasomal degradation. MCT1 on the plasma membrane undergoes ubiquitination, and the ubiquitinated MCT1 is sorted into the endosomal/lysosomal trafficking system for degradation. B, when GSK-3β of the destruction complex is inhibited by LiCl or SB216763, unphosphorylated β-catenin accumulates and translocates into the nucleus, where it replaces the co-repressor associated with TCF/LEF and functions as a transcription activator. The resulting Wnt signals retain the MCT1 transporter on the plasma membrane from trafficking into the endosomal/lysosomal system by decreasing the ubiquitination degree of MCT1, either by inhibiting the E3 ligase-dependent catalytic reaction or enhancing the activity of certain deubiquitinase inhibitor(s) (not shown). Notch signaling is indispensable for the indicated up-regulation of MCT1 by the Wnt/β-catenin pathway because this up-regulation can be negated by the γ-secretase inhibitor DAPT. Co-R, co-repressor; EE, early endosome; LE, late endosome; LYS, lysosome; NICD, Notch intracellular domain; CSL, CBF1/RBPjκ/Su(H)/Lag-1; MAM, Mastermind; P, phosphate group; U, ubiquitin.
Paper: Regulation of Monocarboxylic Acid Transporter 1 Trafficking by the Canonical Wnt/β-Catenin Pathway in Rat Brain Endothelial Cells Requires Cross-talk with Notch Signaling. Zejian Liu, et al. J Biol Chem. 2016 Apr 8;291(15):8059-8069. PMC4825010, FIGURE 5
Pathway figure: The regulation of MCT1 by the canonical Wnt/Beta-catenin pathway in RBE4 cells
